MNXR129953: reaction in the MetaNetX namespace

Reaction: 2-Aminobenzoyl-KLR (MNXM162274) + ESKQ-N-(2,4-dinitrophenyl)ethylenediamine (MNXM167703) = 2-Aminobenzoyl-KLRESKQ-N-(2,4-dinitrophenyl)ethylenediamine (MNXM165756) + H2O (WATER)
Not balanced or not checked.
EC numbers: 3.4.21

The same reaction in each source database:
- SABIO-RK 10691: H2O + 2-Aminobenzoyl-KLRESKQ-N-(2,4-dinitrophenyl)ethylenediamine = ESKQ-N-(2,4-dinitrophenyl)ethylenediamine + 2-Aminobenzoyl-KLR
